Organism: Pseudomonas fluorescens biotype C

Sub-pathway: protoheme from protoporphyrin-IX
Step 1 of 1: Ferrochelatase, gene hemH, UniProt P57778, EC 4.98.1.1
  heme b + 2 H(+) = protoporphyrin IX + Fe(2+) [RHEA:22584]
  Location: Cytoplasm
  Evidence for the pathway: by sequence model

Pathway: protoheme biosynthesis (porphyrin-containing compound metabolism) in Pseudomonas fluorescens biotype C.
